MNXR174766: monosaccharide-transporting ATPase

Reaction: H(+) [side 1] + 6-deoxy-D-sorbose [side 1] + ADP [side 1] + phosphate [side 1] = 6-deoxy-D-sorbose [side 2] + ATP [side 1] + H2O [side 1]
Mass and charge balanced. Transport between compartments.
Compounds:
- H(+) (MNXM1; mnx:PROTON), H, charge 1, SMILES [H+]
- 6-deoxy-D-sorbose (MNXM38662; metacycM:CPD0-2049), C6H12O5, charge 0, SMILES C[C@@H](O)[C@H](O)[C@@H](O)C(=O)CO
- ADP (MNXM40333; chebi:456216), C10H12N5O10P2, charge -3, SMILES NC1=NC=NC2=C1N=CN2[C@@H]1O[C@H](COP(=O)([O-])OP(=O)([O-])[O-])[C@@H](O)[C@H]1O
- phosphate (MNXM9; chebi:43474), HO4P, charge -2, SMILES [H]OP(=O)([O-])[O-]
- ATP (MNXM3; chebi:30616), C10H12N5O13P3, charge -4, SMILES NC1=NC=NC2=C1N=CN2[C@@H]1O[C@H](COP(=O)([O-])OP(=O)([O-])OP(=O)([O-])[O-])[C@@H](O)[C@H]1O
- H2O (WATER; mnx:WATER), H2O, charge 0, SMILES [H]O[H]
EC numbers: 3.6.3.17 (Transferred entry: 7.5.2.8)

The same reaction in each source database:
- ModelSEED rxn18444 (monosaccharide-transporting ATPase; 3.6.3.17-RXN.ce.metaexp.CPD0-2049_CPD0-2049; ATP phosphohydrolase (monosaccharide-importing)): H2O [inside] + ATP [inside] + 6-deoxy-D-sorbose [outside] = ADP [inside] + Phosphate [inside] + H+ [inside] + 6-deoxy-D-sorbose [inside]
